The Mitochondrial Protein Translocase (MPT) Family (TC 3.A.8)

Transporter Classification Database family. Class 3: Primary Active Transporters; subclass 3.A: P-P-bond-hydrolysis-driven transporters. Superfamily: Outer Membrane Pore-forming Protein IV (OMPP-IV) Superfamily.

Outer and inner membranes of mitochondria and hydrogenosomes are equipped with characteristic sets of membrane proteins required for energy conversion, metabolite and protein transport, membrane fusion and fission, and signal transduction (Becker et al. 2009; Rada et al., 2011). The mitochondrial protein translocase (MPT), which brings nuclearly encoded preproteins into mitochondria, is very complex with numerous identified protein constituents that comprise at least five translocons, two in the outer membrane: Tom (Tom40/70/22/20) and Sam (Sam50/Sam35/Mas37) [SAM=sorting and assembly machinery], and three in the inner membrane, Tim23 (Tim23/17/44/50/Hsp70/Pam16/Pam18/Mge1) [PAM=presequence-associated import motor]; Tim22 (Tim22/54/18) and Oxa1p (TC #2.A.9) (Wiedemann et al., 2004; Dukanovic and Rapaport, 2011). These systems function in conjunction with several chaperone proteins (Rehling et al., 2004). The outer membrane translocase (Tom) consists of import receptors and the proteins of the Tom channel complex. Non-identical integral outer membrane receptor proteins are called Tom70, Tom22 and Tom20. Of these receptor proteins, only Tom22 is essential for protein import. The receptor complex delivers the substrate proteins to the outer membrane channel consisting of 5 hydrophobic proteins, Tom40, Tom38, Tom7, Tom6 and Tom5. Tom40 is the core oligomeric subunit of this channel. It forms a β-stranded, cation-selective, high conductance pore that specifically binds to and transports mitochondrial-targeting peptides. The inner pore diameter has been estimated to be about 22 Å. The small Tom proteins may function in regulatory capacities and are not essential (Rehling et al., 2003, 2004). The membrane-embedded C-terminal segment of TOM40 constitutes the pore and recognizes the preprotein substrate (Suzuki et al., 2004). Endo et al. (2011) have reviewed high-resolution structures of the components of the mitochondrial protein import machineries that afford structural and mechanistic insight into how the mitochondrial import system works. Harner et al. (2011) have demonstrated lateral release of proteins from the TOM complex into the outer mitochondrial membrane. Mia40 is an intermembrane protein that acts during import into the mitochondrial intermembrane space (Hofmann et al. 2005). Distinct structural motifs are necessary for targeting and import of Tim17 in Trypanosoma brucei mitochondria (Darden et al. 2024). Most eukaryotes have two inner membrane protein translocases (TIMs) that are specialized to import either presequence-containing or mitochondrial carrier proteins. In contrast, the parasitic protozoan Trypanosoma brucei has a single TIM complex consisting of one conserved and five unique subunits as well as a single TOM complex with seven subunits. There are also six chaparone proteins, two Tim Rhom proteases (I and II), a Mge1 and a Pam27 protein (von Känel et al. 2024).

Most mitochondrial proteins, and all outer membrane proteins, are synthesized in the cytosol, imported into mitochondria via the TOM40 (translocase of the mitochondrial outer membrane 40) complex, and follow several distinct sorting pathways to reach their destination submitochondrial compartments. The phosphate carrier (PiC) requires the Tim9-Tim10 complex and the TIM22 complex to be inserted into the inner membrane.PiC can be sorted to either the TIM22 pathway or the TIM23 pathway for its import into yeast mitochondria (Yamano et al. 2005). Precursors of β-barrel and α-helical proteins are transported into the outer membrane via distinct import routes. The translocase of the outer membrane (TOM complex) transports beta-barrel precursors across the outer membrane, and the sorting and assembly machinery (SAM complex) inserts them into the target membrane. The mitochondrial import (MIM) complex (TC# 3.A.29) constitutes the major integration site for alpha-helical embedded proteins. The import of some MIM-substrates involves TOM receptors, while others are imported in a TOM-independent manner. Thus, TOM, SAM and MIM complexes dynamically interact to import a large set of different proteins and to coordinate their assembly into protein complexes (Gupta and Becker 2020). Contrasting selectivity is used by three Tim proteins in the recognition of phospholipids presented on target cell surfaces (Kerr et al. 2021). This paradigm is generally applicable to the analysis of the binding of peripheral proteins to target membranes through the heterotropic cooperative interactions of multiple ligands (Kerr et al. 2021).

The translocase of the outer mitochondrial membrane (TOM) complex is the general entry site into the organelle for newly synthesized proteins. Mim1 (mitochondrial import protein 1) is a mitochondrial outer membrane protein composed of an N-terminal cytosolic domain, a central putative transmembrane segment (TMS) and a C-terminal domain facing the intermembrane space (Popov-Celeketić et al., 2008). Mim1 is required for the integration of the import receptor Tom20 into the outer membrane. The TMS of Mim1 is the minimal functional domain of the protein. It forms homo-oligomeric structures via its TMS which contains two helix-dimerization GXXXG motifs. Mim1 with mutated GXXXG motifs does not form oligomeric structures and is inactive. Thus, the homo-oligomerization of Mim1 allows it to fulfill its function in promoting the integration of Tom20 into the mitochondrial outer membrane (Popov-Celeketić et al., 2008). The TOM complex is the sole ATP-independent import machinery for nearly all of the approximately 1000 to 1500 known mitochondrial proteins. Cryo-EM structures have provided detailed insight into both possible assembly mechanisms of the TOM core complex and organizational dynamics of the import machinery, and reveal novel regulatory interplay with other mOMPs. Functional characterization of the TOM complex using biochemical and structural approaches has also revealed mechanisms for substrate recognition and at least five defined import pathways for precursor proteins. In a review, Sayyed and Mahalakshmi 2022 discussed the discovery, recently solved structures, molecular function, and regulation of the TOM complex and its constituents.

Signal-anchored (SA) proteins are a class of mitochondrial outer membrane proteins that expose a hydrophilic domain to the cytosol and are anchored to the membrane by a single N-terminal TMS. Like other mitochondrial proteins, signal-anchored proteins are synthesized on cytosolic ribosomes and are subsequently imported into the organelle. Ahting et al. 2005 studied the mechanisms by which precursors of these proteins are recognized by the mitochondria and are inserted into the outer membrane. The import of signal-anchored proteins was thought to be independent of the known import receptors, Tom20 and Tom70, but not Tom40. In contrast to precursors destined to internal compartments of mitochondria and those of outer membrane beta-barrel proteins, precursors of signal-anchored proteins appear not to be inserted via the general import pore (Ahting et al. 2005). More recently, a network of cytosolic (co)chaperones were shown to promote the biogenesis of mitochondrial signal-anchored outer membrane proteins (Drwesh et al. 2022). A subset of molecular (co)chaperones interact with newly synthesized SA proteins, namely, Hsp70 (TC# 1.A.33.1.3) and Hsp90 (TC# 8.A.163.1.1) chaperones and co-chaperones from the Hsp40 family like Ydj1 (TC# 8.A.192.1.6) and Sis1 (TC# 3.A.16.1.6; P25294). These interactions were mediated by the hydrophobic transmembrane segments of the SA proteins. Interfering with these interactions inhibited SA protein biogenesis (Drwesh et al. 2022). Mitochondrial targeting requires multiple motifs around and within TMDs: a basic residue and an arginine-rich region flanking the N- and C-termini of TMDs, respectively, and an aromatic residue in the C-terminal side of the TMD specify mitochondrial targeting in an additive manner. These motifs play a role in slowing down the elongation speed during translation, thereby ensuring mitochondrial targeting in a co-translational manner (Lee et al. 2023).

The TOM complex can apparently function independently of the two TIM complexes, transporting proteins from the cytoplasm to the intermembrane space (Herrmann, 2003). Conserved, intraprotein, hydrophilic targeting sequences, different from matrix targeting sequences, are involved. Targeting translocation across the outer membrane may be independent of ATP and the pmf, but subsequent transport steps require ATP. About 30% of mitochondrial proteins lack matrix targeting sequences. They are present in the outer membrane, the intermembrane space and in the inner membrane. These proteins may be imported initially via the TOM complex, but their transport across or into the inner membrane is achieved by two independent systems, each with a different subset of targeted proteins. The Tom complex distinguishes between β-barrel proteins and other types of preproteins, thus playing an active role in the transfer of preproteins to subsequent translocases for insertion into the correct mitochondrial subcompartment (Sherman et al., 2006). Tom40 forms the pore and contains the 'gating machinery' of the complex. However, for proper functioning, additional proteins (Tom22, Tom7, Tom6 and Tom5) are required that act as modulators of pore dynamics by significantly reducing the energy barrier between different conformational states (Poynor et al., 2008; Walther and Rapaport, 2009).

The high-resolution cryo-EM structures of the core TOM complex from Saccharomyces cerevisiae in dimeric and tetrameric forms has been determined (Tucker and Park 2019). Dimeric TOM consists of two copies each of five proteins arranged in two-fold symmetry: pore-forming beta-barrel protein Tom40 and four auxiliary alpha-helical transmembrane proteins. The pore of each Tom40 has an overall negatively charged inner surface due to multiple functionally important acidic patches. The tetrameric complex is a dimer of dimeric TOM, which may be capable of forming higher-order oligomers. Yeast mitochondrial pyruvate carrier, MPC, proteins with 3 TMSs and a matrix-exposed N-terminus are imported by the carrier pathway, using the receptor Tom70, small TIM chaperones, and the TIM22 complex. The TIM9.10 complex chaperones MPC proteins through the mitochondrial intermembrane space using conserved hydrophobic motifs that are also required for the interaction with canonical carrier proteins. Thus, the carrier pathway can import paired and non-paired TMSs and translocate N-termini to either side of the mitochondrial inner membrane, revealing an unexpected versatility of the mitochondrial import pathway for non-cleavable inner membrane proteins (Rampelt et al. 2020).

Mia40p and Erv1p are probably chaperone-like redox components of a translocation pathway for the import of cysteine-rich proteins into the mitochondrial intermembrane space. Oxidized Mia40p contains three intramolecular disulfide bonds. One disulfide bond connects the first two cysteine residues in the CPC-motif. The second and the third bond belong to the twin Cx9C-motif and bridge the cysteine residues of two Cx9C-segments. In contrast to the stabilizing disulfide bonds of the twin Cx9C-motif, the first disulfide bond is easily accessible to reducing agents. Partially reduced Mia40C generated by opening of this bond, as well as fully reduced Mia40C is oxidized by Erv1p in vitro, and mixed disulfides of Mia40C and Erv1p form (Grumbt et al., 2007). Thus, these proteins probably facilitate disulfide bond formation. Laser-induced singlet oxygen selectively triggers the oscillatory mitochondrial permeability transition and apoptosis in melanoma cell lines (Novikova et al. 2022).

The two inner membrane channel-forming complexes are both multicomponent. One, the Tim23 complex, consists of at least 2 integral membrane Tim proteins: Tim23 and Tim17 as well as peripheral membrane motor proteins, Tim44, Pam16 and Pam18. In this complex, other motor components (Tim14 and Mge1) are required (Mokranjac et al., 2003; Rehling et al., 2004; Truscott et al., 2003). Tim23, together with Tim17, exhibits channel activity. Tim23 has 4 TMSs in its C-terminal half. This region forms part of the channel, particularly TMS2 (Walsh and Koehler, 2008; Alder et al., 2008). The hydrophilic N-terminus regulates gate opening (with Tim50). The channel accomodates the unfolded, extended polypeptide chain (Truscott et al., 2001). Two ATP-dependent matrix chaperone proteins (mhsp70 and mGrpE) have been suggested to function together with Tim44 to drive active uptake. Tim44 (with or without the chaperone proteins) may function as an ATP-driven import motor that pulls the precursor polypeptide chain through the Tim23 channel into the matrix. The Tim23 complex imports presequence-containing matrix proteins as well as presequence-containing inner membrane monotonic (1 TMS) proteins. The latter can laterally diffuse out of the channel into the lipid bilayer (Herrmann, 2003). Tim14, Tim16 and Tim23 interact to form the fully active complex (Mokranjac et al. 2007).

To drive matrix translocation, the TIM23 complex recruits the presequence translocase-associated motor (PAM) with the matrix heat shock protein 70 (mtHsp70) as the central subunit. Activity and localization of mtHsp70 are regulated by four membrane-associated cochaperones: the adaptor protein Tim44, the stimulatory J-complex Pam18/Pam16, and Pam17. It has been proposed that Tim44 serves as a molecular platform to localize mtHsp70 and the J-complex at the TIM23 complex. Pam17 interacts directly with the channel protein Tim23. Thus, the motor PAM is composed of functional modules that bind to different sites on the translocase. Tim44 may not be merely a scaffold for binding of motor subunits; it may additionally play a role in the recruitment of PAM modules to the inner membrane translocase (Hutu et al., 2008).

The motor-free form of the presequence translocase integrates preproteins into the membrane. The reconstituted presequence translocase responds to targeting peptides and mediates voltage-driven preprotein translocation, lateral release and insertion into the lipid phase. The minimal system for preprotein integration into the mitochondrial inner membrane is the presequence translocase, a cardiolipin-rich membrane and a membrane potential (van der Laan et al., 2007). The MPT system have been implicated in Alzheimer disease (Hong et al. 2010).

The TIM23 complex mediates translocation of proteins across, and their lateral insertion into, the mitochondrial inner membrane. Translocation of proteins requires both the membrane-embedded core of the complex and its ATP-dependent import motor. Insertion of some proteins, however, occurs in the absence of ATP, questioning the need for the import motor during lateral insertion. Popov-Čeleketić et al. (2011) showed that the import motor associates with laterally inserted proteins even when its ATPase activity is not required. A role for the import motor in lateral insertion is suggested. Thus, the import motor is involved in ATP-dependent translocation and ATP-independent lateral insertion. The TIM23 channel undergoes structural changes in response to the energized state of the membrane, the pmf (Malhotra et al. 2013).

The second inner membrane channel-forming complex consists of at least three integral membrane proteins, Tim22, Tim54 and Tim18. The Tim22 complex has been purified and shown to insert inner membrane proteins by a twin-pore translocase that uses the pmf as the exclusive energy source and a half of sites mechanism (Rehling et al., 2003, 2004). The polytopic substrate proteins of the Tim22 complex (including Tim22 and Tim23) lack typical presequences and instead have internal targeting signals. Tim22 is a dynamic ligand-gated, high conductance, slightly cation-selective channel, solely active in the presence of its cargo protein (Peixto et al., 2007). The Tim22 carrier translocase is built via a modular process and each subunit follows a different assembly route. Membrane insertion and assembly into the oligomeric complex are uncoupled for each precursor protein (Wagner et al., 2008).

The Tom and Tim proteins have homologues in yeast, fungi, animals, plants, and other eukaryotes. Some constituents are homologous between these eukaryotes, but others are non homologous (Lister et al., 2007). Tim23, Tim17 and Tim22 within a single organism are additionally homologous to each other. Tim9 and Tim10 form an intermembrane hexameric complex with the two subunits arranged alternatively in a ring structure. This complex plays a chaperone role during import of mitochondrial membrane proteins (Ivanova et al., 2008).

Some of the inner membrane proteins are translocated into the matrix via the Tim23 complex and then, following cleavage of its first signal sequence, they are targeted to the Oxa1 complex (TC #2.A.9). Proteins that are translated within the mitochondrial matrix are directly inserted into the inner membrane by the Oxa1 complex. Another group of inner membrane proteins is directly targeted to the inner membrane in a pathway requiring intermembrane protein complexes as well as the integral inner membrane Tim22 complex. While the proteins that use the Tim22 complex are of eukaryotic origin (e.g., MC family members (TC #2.A.29)), those that use the Oxa1 complex are usually of bacterial origin (Chacinska et al., 2002; Herrmann, 2003).

Clements et al. (2009) have identified in alpha-proteobacteria the component parts of a mitochondrial protein transport machine. In bacteria, the components are found in the inner membrane, topologically equivalent to the mitochondrial proteins. Although the bacterial proteins function in simple assemblies, relatively few mutations might be required to convert them to function as a protein transport machine. This analysis of protein transport provides a blueprint for the evolution of cellular machinery in general (Clements et al., 2009).

The membrane-embedded TIM23(SORT) complex mediates the membrane potential-dependent membrane insertion of precursor proteins with a stop-transfer sequence downstream of the mitochondrial targeting signal. In contrast, translocation of precursor proteins into the matrix requires the recruitment of the presequence translocase-associated motor (PAM) to the TIM23 complex. This ATP-driven import motor consists of mitochondrial Hsp70 and several membrane-associated co-chaperones. These two structurally and functionally distinct forms of the TIM23 complex (TIM23(SORT) and TIM23(MOTOR)) are in a dynamic equilibrium with each other (van der Laan et al., 2010; Chacinska et al., 2010).

The mitochondrial outer membrane contains two translocase machineries for precursor proteins-the translocase of the outer membrane (TOM complex) and the sorting and assembly machinery (SAM complex). The TOM complex functions as the main mitochondrial entry gate for nuclear-encoded proteins, whereas the SAM complex was identified according to its function in the biogenesis of beta-barrel proteins of the outer membrane (Dukanovic and Rapaport, 2011). The SAM complex, together with the TOB complex (Endo and Yamano, 2009) is required for the assembly of precursors of the TOM complex, including not only the beta-barrel protein Tom40 but also a subset of alpha-helical subunits. Thornton et al. (2010) reported that the SAM core complex can associate with different partner proteins to form two large SAM complexes with different functions in the biogenesis of alpha-helical Tom proteins. They found that a subcomplex of TOM, Tom5-Tom40, associated with the SAM core complex to form a new large SAM complex. This SAM-Tom5/Tom40 complex binds the alpha-helical precursor of Tom6 after the precursor has been inserted into the outer membrane in an Mim1 (mitochondrial import protein 1)-dependent manner. The second large SAM complex, SAM-Mdm10 (mitochondrial distribution and morphology protein), binds the alpha-helical precursor of Tom22 and promotes its membrane integration. Thornton et al. (2010) and Endo and Yamano (2009) suggested that the modular composition of the SAM complex provides a flexible platform to integrate the sorting pathways of different precursor proteins and to promote their assembly into oligomeric complexes. Tom6 and Tom40 interact, yielding a more stable Tom40 β-barrel. Sam37 appears to be required for growth at higher temperatures because it enhances the biogenesis of Tom40. This requirement may be overruled by improved stability of newly synthesized Tom40 molecules (Dukanovic et al., 2009). Tom5 may play a two-stage role in the interaction of Tom40 with the SAM complex (Becker et al., 2010).

Opposing mechanisms of preprotein insertion into the membrane have been debated: stop-transfer with arrest in the inner membrane versus conservative sorting via the matrix. Bohnert et al. (2010) dissected the membrane insertion of a multispanning ABC transporter. The N-terminal membrane domain was laterally released from the presequence translocase of the inner membrane (TIM23 complex) by a stop-transfer mechanism, whereas the subsequent domain was imported via the matrix heat-shock protein 70 (mtHsp70) motor and exported by the oxidase assembly (OXA) translocase. These observations lead to an unexpected solution to the controversial debate about mitochondrial preprotein sorting. Stop-transfer and conservative sorting are not mutually exclusive pathways but represent sorting mechanisms that cooperate in the membrane integration of a protein with complex topology. Bohnert et al. (2010) concluded that the multispanning protein is inserted in a modular manner by the coordinated action of two inner-membrane preprotein translocases.

Proteins of the mitochondrial outer membrane are synthesized as precursors on cytosolic ribosomes and sorted via internal targeting sequences to mitochondria. Two different types of integral outer membrane proteins exist: proteins with a transmembrane beta-barrel and proteins embedded by a single or multiple alpha-helices. The import pathways of these two types of membrane proteins differ fundamentally. Precursors of beta-barrel proteins are first imported across the outer membrane via the TOM complex which is coupled to the sorting and assembly machinery (SAM complex), which catalyzes folding and membrane insertion of these precursors. The mitochondrial import machinery (MIM complex) promotes import of proteins with multiple alpha-helical membrane spans. Depending on the topology, precursors of proteins with a single alpha-helical membrane anchor are imported via one of several distinct routes (Ellenrieder et al. 2015).

Tim23 forms the core of voltage gated import channel, while Tim17 maintains the stoichiometry of the translocase. Matta et al. 2016 demonstrated that Tim17 harbours conserved G/AXXXG/A motifs within its transmembrane regions and plays an imperative role in translocase assembly through interaction with Tim23. Tim17 transmembrane regions regulate the dynamic assembly of translocase to form either the TIM23 (PAM)-complex or the TIM23 (SORT)-complex by recruiting PAM-machinery or Tim21, respectively. The TIM23 complex) facilitates anterograde precursor transport into the matrix and lateral release of precursors with a stop-transfer signal into the membrane (sorting). Sorting requires precursor exit from the translocation channelvia the lateral gate of TIM23. Schendzielorz et al. 2018 showed that the import motor J-protein, Pam18, essential for matrix import, controls lateral protein release into the lipid bilayer. Pam18 obstructs lateral precursor transport, while Mgr2, implicated in precursor quality control, is displaced from the translocase. During motor-dependent matrix protein transport, the transmembrane segment of Pam18 closes the lateral gate to promote anterograde polypeptide movement. Distinct structural motifs are necessary for targeting and import of Tim17 in Trypanosoma brucei mitochondria (Darden et al. 2023).

The structure of the TOM core complex has been determined by cryoelectron microscopy (cryo-EM) (Bausewein et al. 2017). The complex is a 148 kDa symmetrical dimer of ten membrane protein subunits that create a shallow funnel on the cytoplasmic membrane surface. In the core of the dimer, the beta-barrels of the Tom40 pore form two identical preprotein conduits. Each Tom40 pore is surrounded by the TMSs of the α-helical subunits, Tom5, Tom6, and Tom7. Tom22, the central preprotein receptor, connects the two Tom40 pores at the dimer interface. This structure offers detailed insight into the molecular architecture of the mitochondrial preprotein import machinery (Bausewein et al. 2017). Araiso et al. 2019 presented the high-resolution architecture of the translocator consisting of two Tom40 beta-barrel channels and alpha-helical transmembrane subunits. Each Tom40 beta-barrel is surrounded by small Tom subunits, and tethered by two Tom22 subunits and one phospholipid. The N-terminal extension of Tom40 forms a helix inside the channel; mutational analysis revealed its dual role in early and late steps in biogenesis of intermembrane-space proteins in cooperation with Tom5. Each Tom40 channel possesses two precursor exit sites: Tom22, Tom40 and Tom7 guide presequence-containing preproteins to the exit in the midst of the dimer, whereas Tom5 and the Tom40 N-extension guide presequence-less preproteins to the exit at the dimer periphery (Araiso et al. 2019).

In mitochondria, the carrier translocase (TIM22 complex) facilitates membrane insertion of multi-spanning proteins with internal targeting signals into the inner membrane. Tom70 represents the major receptor for these precursors. After transport across the outer membrane, the hydrophobic carriers engage with the small TIM protein complex composed of Tim9 and Tim10 for transport across the intermembrane space (IMS) toward the TIM22 complex. Tim22 is the pore-forming core unit of the complex. Only a small subset of TIM22 cargo molecules, containing four or six transmembrane spans, have been experimentally defined. Gomkale et al. 2020 used a tim22 temperature-conditional mutant to define the TIM22 substrate spectrum. Along with carrier-like cargo proteins, subunits of the mitochondrial pyruvate carrier (MPC) (TC#s 2.A.105.1.1-3) were identified as unconventional TIM22 cargos. MPC proteins represent substrates with atypical topology for this transport pathway. In agreement with this, a patient affected in TIM22 function displays reduced MPC levels.

Doan et al. 2020 reported that the yeast MIM complex promotes the insertion of proteins with N-terminal (signal-anchored) or C-terminal (tail-anchored) membrane anchors. The MIM complex exists in three dynamic populations. MIM interacts with TOM to accept precursor proteins from the receptor Tom70. Free MIM complexes insert single-spanning proteins that are imported in a Tom70-independent manner. Finally, coupling of MIM and SAM promotes early assembly steps of TOM subunits. Thus, the MIM complex is a major and versatile protein translocase of the mitochondrial outer membrane (Doan et al. 2020). It consists of Mim1, Mim2 and porin (see 1.B.33.3.1).

TIM8.13 and TIM9.10 are two chaparone proteins that target different integral membrane proteins, the all-transmembrane mitochondrial carriers, Ggc1 and Tim23, the latter which has an additional disordered hydrophilic domain. Sučec et al. 2020 determined the structures of Tim23/TIM8.13 and Tim23/TIM9.10 complexes. TIM8.13 uses transient salt bridges to interact with the hydrophilic part of its client, but its interactions to the transmembrane part are weaker than for TIM9.10. Consequently, TIM9.10 outcompetes TIM8.13 when binding hydrophobic clients, while TIM8.13 is tuned to clients with both hydrophilic and hydrophobic parts (Sučec et al. 2020).

Mitochondrial preproteins contain amino-terminal presequences directing them to the presequence translocase of the TIM23 complex. Depending on additional downstream import signals, TIM23 either inserts preproteins into the inner membrane or translocates them into the matrix. Matrix import requires the coupling of the presequence translocase-associated motor (PAM) to TIM23. The molecular mechanisms coordinating preprotein recognition by TIM23 in the intermembrane space (IMS) with PAM activation in the matrix involves, subsequent to presequence recognition in the IMS, that the Tim50 matrix domain facilitates the recruitment of the coupling factor Pam17. Next, the IMS domain of Tim50 promotes PAM recruitment to TIM23. Finally, the Tim50 TMS stimulates the matrix-directed import-driving force exerted by PAM. Possibly, recognition of preprotein segments in the IMS and transfer of signal information across the inner membrane by Tim50 determine import motor activation (Caumont-Sarcos et al. 2020).

Mitochondrial protein import requires outer membrane receptors that evolved independently in different eukaryotic lineages. Rout et al. 2021 determined the substrate preferences of ATOM46 and ATOM69, the two mitochondrial import receptors of Trypanosoma brucei. ATOM46 prefers presequence-containing, hydrophilic proteins that lack TMSs, whereas ATOM69 prefers presequence-lacking, hydrophobic substrates that have TMSs. Thus, the ATOM46/yeast Tom20 and the ATOM69/yeast Tom70 pairs have similar substrate preferences.

The generalized transport reaction catalyzed by the MPT is:

protein (cell cytoplasm) protein (mitochondrial matrix or membrane)